Reaction: 3-phospho-D-glycerate carboxy-lyase (dimerizing; D-ribulose-1,5-bisphosphate-forming)
KEGG reaction R00024

[Equation]
D-Ribulose 1,5-bisphosphate + CO2 + H2O <=> 2 3-Phospho-D-glycerate

[Compounds]
H2O (C00001, H2O)
CO2 (C00011, CO2)
3-Phospho-D-glycerate (C00197, C3H7O7P)
D-Ribulose 1,5-bisphosphate (C01182, C5H12O11P2)

[Substrate-product pairs]
3-Phospho-D-glycerate / D-Ribulose 1,5-bisphosphate (RC00172)

[Pathways]
Carbon fixation by Calvin cycle (map00710)
Metabolic pathways (map01100)
Microbial metabolism in diverse environments (map01120)
Carbon metabolism (map01200)

[Modules]
Reductive pentose phosphate cycle (Calvin cycle) (M00165)

[Enzymes]
ribulose-bisphosphate carboxylase (EC 4.1.1.39)

[Orthologs]
ribulose-bisphosphate carboxylase large chain (rbcL, cbbL, K01601): Arabidopsis rbcL
ribulose-bisphosphate carboxylase small chain (rbcS, cbbS, K01602): Arabidopsis RBCS1A, RBCS3B, RBCS2B, RBCS1B

[Comment]
multi-step reaction (isomerization, carboxylation, hydration and cleavage)

[Cross-references]
RHEA: 23127
